Data on one enzyme class from the literature (BRENDA) (part 11 of 17)
Reaction: hydrolysis of terminal non-reducing alpha-L-arabinofuranoside residues in alpha-L-arabinosides
Substrates and products in Streptomyces sp. PC22: arabinofuranosidase shows a mild but significant synergistic effect in combination with other xylanolytic enzymes, including xylanase, beta-xylosidase and acetyl esterase, on the degradation of oat-spelt xylan, corn cob and corn husk substrates with a 1.25, 1.32 and 1.21fold increase in the amount of reducing sugar released [Raweesri 2008]; no activity with p-nitrophenyl-beta-D-xylopyranoside [Raweesri 2008]; p-nitrophenyl-alpha-L-arabinofuranoside + H2O -> p-nitrophenol + L-arabinofuranose [Raweesri 2008]
Inhibitors (-) in Streptomyces sp. PC22: Cu2+ [Raweesri 2008]; Fe2+ (concentration 1 mM, reduces the enzyme activity to less than 50% of that in the absence of the metal ion) [Raweesri 2008]; Hg2+ [Raweesri 2008]; Mn2+ (concentration 1 mM, reduces the enzyme activity to less than 50% of that in the absence of the metal ion) [Raweesri 2008]; no effect with Ca2+ and Mg2+; no effect with iodoacetamide [Raweesri 2008]; N-bromosuccinimide (enzyme completely inactivated) [Raweesri 2008]; Zn2+ (concentration 1 mM, reduces the enzyme activity to less than 50% of that in the absence of the metal ion) [Raweesri 2008]
KM in Streptomyces sp. PC22: 0.23 mM for p-nitrophenyl-alpha-L-arabinofuranoside (pH 6.0) [Raweesri 2008]
Localisation in Streptomyces sp. PC22: extracellular [Raweesri 2008]
Source tissue in Streptomyces sp. PC22: culture supernatant [Raweesri 2008]
Subunits in Streptomyces sp. PC22: molecular weight 404000, subunit mass about 79000 Da, SDS-PAGE [Raweesri 2008]
Molecular weight in Streptomyces sp. PC22: 404000 Da (gel filtration, subunit mass of about 79000 Da, SDS-PAGE) [Raweesri 2008]
pH optimum in Streptomyces sp. PC22: 6 [Raweesri 2008]
pH range in Streptomyces sp. PC22: 5.5-9 (20% activity at pH 9.0) [Raweesri 2008]
Temperature optimum in Streptomyces sp. PC22: 65 °C [Raweesri 2008]
pH stability in Streptomyces sp. PC22: 5.5-9 (20% activity at pH 9.0) [Raweesri 2008]
Thermal stability in Streptomyces sp. PC22: 70 °C (AFase retains over 50% activity at 70°C) [Raweesri 2008]
Purification in Streptomyces sp. PC22: precipitation followed by column chromatography [Raweesri 2008]
Application in Streptomyces sp. PC22: agriculture (simple and low cost saccharification of agricultural residues including waste can be performed under mild conditions and the reducing sugars obtained are useful for bioconversion to valueadded products) [Raweesri 2008]
Natural substrates and products in Clostridium acetobutylicum: beet arabinan + H2O => L-arabinose + ? [Lee 1987, Manin 1994, Yanai 2000]; beet arabinan + H2O -> L-arabinose + ? [Hespell 1992, Gilead 1995]; oat spelt xylan + H2O -> L-arabinose + ? [Hespell 1992, Gilead 1995]
Substrates and products in Clostridium acetobutylicum: 4-nitrophenyl alpha-D-glucoside + H2O -> 4-nitrophenol + D-glucose (9% of the rate exhibited on p-nitrophenyl-alpha-L-arabinofuranoside) [Lee 1987]; L-arabinan + H2O => (1,5-alpha-L-arabinose)25 + ? [Lee 1987, Kaneko 1994]; no activity against p-nitrophenylglycosides, except p-nitrophenyl-alpha-D-glucoside, no activity on carboxymethylcellulose, arabinogalactan, arabinoxylan or oat spelt xylan, larchwood xylan, CMC and rye arabinoxylan are not degraded [Lee 1987]; p-nitrophenyl-alpha-L-arabinofuranoside + H2O -> p-nitrophenol + L-arabinose [Lee 1987, Hespell 1992, Manin 1994, Schyns 1994, Yanai 2000]; phenyl alpha-L-arabinofuranoside + H2O => L-arabinose + phenol [Lee 1987, Hespell 1992, Manin 1994, Schyns 1994, Kaneko 1994, Gilead 1995, Yanai 2000]; L-arabinan + H2O -> (1,5-alpha-L-arabinose)25 + ? [Manin 1994, Gilead 1995, Yanai 2000]
KM in Clostridium acetobutylicum: 2 mM for beet arabinan [Lee 1987]; 4 mM for p-nitrophenyl-alpha-L-arabinofuranoside [Lee 1987, Hespell 1992]
Specific activity in Clostridium acetobutylicum: 1.8 µmol/min/mg (p-nitrophenyl-alpha-D-glucoside as substrate) [Lee 1987]; 19.2 µmol/min/mg [Lee 1987]; 19.4 µmol/min/mg (p-nitrophenyl-alpha-L-arabinofuranoside as substrate) [Lee 1987]
Subunits in Clostridium acetobutylicum: monomer (1 * 90000, SDS-PAGE) [Lee 1987]; monomer (1 * 94000) [Hespell 1992]
Molecular weight in Clostridium acetobutylicum: 90000 Da (SDS-PAGE) [Lee 1987]; 94000 Da (gel filtration) [Lee 1987]; 94000 Da [Hespell 1992]
pH optimum in Clostridium acetobutylicum: 5-5.5 [Lee 1987, Hespell 1992]
pH stability in Clostridium acetobutylicum: 3-4 (poor stability at low pH) [Lee 1987]; 5.5-8 [Lee 1987, Hespell 1992]
Reaction and mechanism in Penicillium sp.: 1,5-alpha-L-arabinofuranohexaose + 5 H2O = 6 alpha-L-arabinofuranose (endolytic mode of action) [Rahman 2003a]
Substrates and products in Penicillium sp.: xylan + H2O -> ? (substrate from oat spelt, xylan degradation in cooperation with xylanase, EC 3.2.1.8, and beta-xylosidase, EC 3.2.1.37) [Rahman 2003a]; 4-nitrophenyl alpha-L-arabinofuranoside + H2O -> 4-nitrophenol + alpha-L-arabinofuranose [Lee 2011b]; oat spelt xylan + H2O -> ? [Lee 2011b]; wheat arabinoxylan + H2O -> ? [Lee 2011b]
Activators (+) in Penicillium sp.: the liberation of L-arabinose by alpha-L-arabinofuranosidase is enhanced 2.1-2.9fold in a reaction with xylanase and cellulase as compared with xylanase plus cellulase and alpha-L-arabinofuranosidase alone [Lee 2011b]
Localisation in Penicillium sp.: extracellular [Rahman 2003a]
Source tissue in Penicillium sp.: mycelium [Lee 2011b]
Subunits in Penicillium sp.: x * 21000 [Rahman 2003a]; homodimer (2 * 37000, SDS-PAGE) [Lee 2011b]
Molecular weight in Penicillium sp.: 21000 Da (x * 21000) [Rahman 2003a]; 37000 Da (2 * 37000, SDS-PAGE) [Lee 2011b]; 74000 Da (gel filtration) [Lee 2011b]
pH optimum in Penicillium sp.: 7 (starting pH value of cultivation for optimal enzyme production in culture, highest enzyme production rate in vivo after 6 days) [Rahman 2003a]; 5-6 (on insoluble wheat arabinoxylan) [Lee 2011b]
pH range in Penicillium sp.: 3-8 [Lee 2011b]
Temperature optimum in Penicillium sp.: 30 °C (optimal enzyme production in culture in vivo after 6 days) [Rahman 2003a]; 50 °C (on insoluble wheat arabinoxylan) [Lee 2011b]
Purification in Penicillium sp.: partially [Rahman 2003a]
Application in Penicillium sp.: agriculture (enzyme, in cooperation with xylanase and xylosidase, can completely degrade the hemicellulose xylan, which is abundant in many agricultural wastes, as a renewable natural source and convert the xylans to valuable products) [Rahman 2003a]
Substrates and products in Thermomicrobia bacterium: arabinoxylan + H2O -> ? [Birgisson 2004]; branched arabinan + H2O -> ? [Birgisson 2004]; debranched arabinan + H2O -> ? [Birgisson 2004]; no activity on arabinogalactan and gum arabic [Birgisson 2004]; oat spelt xylan + H2O -> ? [Birgisson 2004]; p-nitrophenyl-alpha-L-arabinofuranoside + H2O -> p-nitrophenol + alpha-L-arabinofuranose [Birgisson 2004]
Metals and ions in Thermomicrobia bacterium: no effect of Mg2+, Ca2+, Mn2+ at 2 mM on AraF [Birgisson 2004]
Inhibitors (-) in Thermomicrobia bacterium: Ni2+ (2 mM, 55% activity inhibition) [Birgisson 2004]; Zn2+ (2 mM, 100% activity inhibition) [Birgisson 2004]
KM in Thermomicrobia bacterium: 0.6 mM for p-nitrophenyl-alpha-L-arabinofuranoside [Birgisson 2004]
Specific activity in Thermomicrobia bacterium: 0.03 µmol/min/mg (oat spelt xylan) [Birgisson 2004]; 0.06 µmol/min/mg (arabinoxylan) [Birgisson 2004]; 0.5 µmol/min/mg (debranched arabinan) [Birgisson 2004]; 0.6 µmol/min/mg (branched arabinan) [Birgisson 2004]
Molecular weight in Thermomicrobia bacterium: 350000 Da (gel filtration) [Birgisson 2004]
pH optimum in Thermomicrobia bacterium: 6 [Birgisson 2004]
pH range in Thermomicrobia bacterium: 3.5-8 (more than 20% activity) [Birgisson 2004]
Temperature optimum in Thermomicrobia bacterium: 70 °C [Birgisson 2004]
Thermal stability in Thermomicrobia bacterium: 70 °C (92% residual activity after 1h) [Birgisson 2004]
Cloning in Thermomicrobia bacterium: expressed in Escherichia coli [Birgisson 2004]
Purification in Thermomicrobia bacterium: column chromatography [Birgisson 2004]
Substrates and products in Humicola insolens: arabinoxylan + H2O -> ? (GH43 enzyme selectively hydrolyses (1,3)-alpha-L-arabinofuranosyl residues of doubly substituted xylopyranosyl residues in arabinoxylan and in arabinoxylan-derived oligosaccharides. Combinations (50:50) of the GH43 alpha-AraF from Humicola insolens and the GH51 alpha-AraFs from Meripilus giganteus or Humicola insolens results in a synergistic increase in arabinose release from water-soluble wheat arabinoxylan in extended reactions at pH 6 and 40°C) [Sörensen 2006]; arabinoxylan + H2O -> ? (GH51 enzyme catalyses removal of (1,2) and (1,3)-alpha-L-arabinofuranosyl residues from singly substituted xylopyranosyls in arabinoxylan. Combinations (50:50) of the GH43 alpha-AraF from Humicola insolens and the GH51 alpha-AraFs from Meripilus giganteus results in a synergistic increase in arabinose release from water-soluble wheat arabinoxylan in extended reactions at pH 6 and 40°C) [Sörensen 2006]; arabinoxylo-oligosaccharides + H2O -> ? (GH43 enzyme selectively hydrolysed (1,3)-alpha-L-arabinofuranosyl residues of doubly substituted xylopyranosyl residues in arabinoxylan and in arabinoxylan-derived oligosaccharides) [Sörensen 2006]; arabinoxylo-oligosaccharides + H2O -> ? (GH51 enzyme catalyses removal of (1,2) and (1,3)-alpha-L-arabinofuranosyl residues from singly substituted xylopyranosyls in arabinoxylan) [Sörensen 2006]; no activity with p-nitrophenyl-alpha-L-arabinofuranoside, GH43 alpha-L-arabinofuranosidase [Sörensen 2006]; p-nitrophenyl-alpha-L-arabinofuranoside + H2O -> p-nitrophenol + L-arabinofuranose (GH51 alpha-L-arabinofuranosidase) [Sörensen 2006]
Subunits in Humicola insolens: x * 62000, GH43 alpha-L-arabinofuranosidase, SDS-PAGE [Sörensen 2006]; x * 94000, GH51 alpha-L-arabinofuranosidase, SDS-PAGE [Sörensen 2006]
Molecular weight in Humicola insolens: 62000 Da (x * 62000, GH43 alpha-L-arabinofuranosidase, SDS-PAGE) [Sörensen 2006]; 94000 Da (x * 94000, GH51 alpha-L-arabinofuranosidase, SDS-PAGE) [Sörensen 2006]
pH optimum in Humicola insolens: 6 (release of arabinose from water-soluble wheat arabinoxylan, GH51 alpha-L-arabinofuranosidase) [Sörensen 2006]; 6.7 (release of arabinose from water-soluble wheat arabinoxylan, GH43 alpha-L-arabinofuranosidase) [Sörensen 2006]
Temperature optimum in Humicola insolens: 53 °C (release of arabinose from water-soluble wheat arabinoxylan, GH43 alpha-L-arabinofuranosidase) [Sörensen 2006]
Cloning in Humicola insolens: expression in Aspergillus oryzae, GH43 alpha-L-arabinofuranosidase [Sörensen 2006]; GH51 alpha-L-arabinofuranosidase [Sörensen 2006]
Purification in Humicola insolens: GH43 alpha-L-arabinofuranosidase [Sörensen 2006]; GH51 alpha-L-arabinofuranosidase [Sörensen 2006]
Application in Humicola insolens: degradation (enzymatic hydrolysis of wheat arabinoxylan. Treatment of water-soluble and water-insoluble wheat arabinoxylan with an enzyme cocktail containing a 20%:20%:20%:40% mixture and a 25%:25%:25%:25% mixture, respectively, of the GH43 alpha-L-arabinofuranosidase from Humicola insolens (Abf II), the GH51 alpha-L-arabinofuranosidase from Meripilus giganteus (Abf III), a GH10 endo-1,4-beta-xylanase from Humicola insolens (Xyl III), and a GH3 beta-xylosidase from Trichoderma reesei releases 322 mg of arabinose and 512 mg of xylose per gram of water-soluble wheat arabinoxylan dry matter and 150 mg of arabinose and 266 mg of xylose per gram of water-insoluble wheat arabinoxylan dry matter after 24 h at pH 5, 50°C. A 10%:40%:50% mixture of Abf II, Abf III, and beta-xyl releases 56 mg of arabinose and 91 mg of xylose per gram of vinasse dry matter after 24 h at pH 5, 50°C. The optimal dosages of the enzyme cocktails are determined to be 0.4, 0.3, and 0.2 g enzyme protein per kilogram of substrate dry matter for the water-soluble wheat arabinoxylan, the water-insoluble wheat arabinoxylan, and the vinasse, respectively) [Sorensen 2007]
Substrates and products in Paenibacillus woosongensis: 4-nitrophenyl alpha-L-arabinofuranoside + H2O -> 4-nitrophenol + alpha-L-arabinofuranose [Kim 2010]; XylC does use 4-nitrophenyl beta-xylopyranoside as substrate with about 2fold higher specific activity than 4-nitrophenyl alpha-L-arabinofuranoside. The relative enzyme activity is approximately 52% for 4-nitrophenyl beta-xylopyranoside and 76% for 4-nitrophenyl alpha-L-arabinofuranoside at pH 8.0. The enzyme shows very low activity against 4-nitrophenyl alpha-L-arabinopyranoside and 4-nitrophenyl beta-D-galactopyranoside [Kim 2010]
Metals and ions in Paenibacillus woosongensis: Ca2+ (106% activity at 5 mM) [Kim 2010]; K+ (107% activity at 5 mM) [Kim 2010]; Mg2+ (145% activity at 5 mM) [Kim 2010]; Mn2+ (133% activity at 5 mM) [Kim 2010]; Ni2+ (109% activity at 5 mM) [Kim 2010]
Activators (+) in Paenibacillus woosongensis: SDS (SDS (5 mM) enhances the enzymatic activity for 4-nitrophenyl alpha-L-arabinofuranoside by 12%) [Kim 2010]
Inhibitors (-) in Paenibacillus woosongensis: Cu2+ (88% residual activity at 5 mM) [Kim 2010]; EDTA (68% residual activity at 5 mM) [Kim 2010]; Fe2+ (12% residual activity at 5 mM) [Kim 2010]; Fe3+ (49% residual activity at 5 mM) [Kim 2010]
Subunits in Paenibacillus woosongensis: x * 52852, calculated from amino acid sequence [Kim 2010]; x * 53000-54000, estimated from SDS-PAGE [Kim 2010]
Molecular weight in Paenibacillus woosongensis: 52852 Da (x * 52852, calculated from amino acid sequence) [Kim 2010]
pH optimum in Paenibacillus woosongensis: 6.5 [Kim 2010]
pH range in Paenibacillus woosongensis: 6-7 (more than 75% activity between pH 6.0 and 7.0) [Kim 2010]
Temperature optimum in Paenibacillus woosongensis: 50 °C [Kim 2010]
Thermal stability in Paenibacillus woosongensis: 30-45 °C (the enzyme is stable up to 30°C for 3 h, and it retains 83% of its maximal activity at 40°C after 3 h of incubation. However, the stability of the enzyme decreases rapidly at temperature above 45°C) [Kim 2010]
Cloning in Paenibacillus woosongensis: expressed in Escherichia coli BL21(DE3) Codon Plus cells [Kim 2010]
Purification in Paenibacillus woosongensis: Ni-NTA column chromatography [Kim 2010]
Natural substrates and products in Rhodotorula flava: beet arabinan + H2O => L-arabinose + ? (alpha-1,5-, 1,3-arabinan) [Uesaka 1978]; bran extract + H2O => L-arabinose + ? [Uesaka 1978]; sugar beet pectin + H2O => L-arabinose + ? [Uesaka 1978]; beet arabinan + H2O -> L-arabinose + ? [Kaji 1981, Komae 1982]; beet arabinan + H2O => L-arabinose + ? [Yanai 2000]
Substrates and products in Rhodotorula flava: 1,5-L-arabinan + H2O => L-arabinose + ? [Uesaka 1978, Kaji 1981]; L-arabinoxylan + H2O => L-arabinose + ? (arabinofuranosyl-1,3-xyloglycan) [Uesaka 1978]; no enzyme activity on L-arabinose and other mono-and oligosaccharides, inactive on p-nitrophenyl alpha-D-galactopyranoside and p-nitrophenyl beta-D-galactopyranoside [Uesaka 1978]; phenyl alpha-L-arabinofuranoside + H2O => L-arabinose + phenol [Uesaka 1978, Kaneko 1994, Yanai 2000]; L-arabinoxylan + H2O => L-arabinose + ? [Kaji 1981, Yanai 2000]
Inhibitors (-) in Rhodotorula flava: Ag+ [Uesaka 1978, Kaji 1981, Komae 1982]; Cu2+ [Uesaka 1978, Yanai 2000]; Hg2+ [Uesaka 1978, Kaji 1981, Komae 1982, Yanai 2000]; Sn2+ [Uesaka 1978]
KM in Rhodotorula flava: 9.1 mM for phenyl alpha-L-arabinofuranoside [Uesaka 1978]
Specific activity in Rhodotorula flava: 32.5 µmol/min/mg [Uesaka 1978]
pH optimum in Rhodotorula flava: 2 [Uesaka 1978]
pH stability in Rhodotorula flava: 1.5-10 (acid stable, retains 82% of its activity after being maintained for 24 h at pH 1.5 at 30°C) [Uesaka 1978]; 2-5 (quite stable for 72 h when maintained at 2°C) [Uesaka 1978]; 1.5 (highly acid stable, retaining 82% of its activity after being maintained for 24 h) [Yanai 2000]
Natural substrates and products in Saccharolobus solfataricus: specifically induced by xylan and repressed by monosaccharides like D-glucose and L-arabinose [Morana 2007]
Substrates and products in Saccharolobus solfataricus: 2-nitrophenyl beta-D-glucopyranoside + H2O -> 2-nitrophenol + D-glucopyranose (1.7% of activity with p-nitrophenyl-alpha-L-arabinofuranoside) [Morana 2007]; 4-nitrophenyl beta-D-glucopyranoside + H2O -> 4-nitrophenol + D-glucopyranose (9% of activity with p-nitrophenyl-alpha-L-arabinofuranoside) [Morana 2007]; o-nitrophenyl-beta-D-xylopyranoside + H2O -> o-nitrophenol + beta-D-xylopyranose (3% of activity with p-nitrophenyl-alpha-L-arabinofuranoside) [Morana 2007]; p-nitrophenyl-alpha-L-arabinofuranoside + H2O -> p-nitrophenol + L-arabinofuranose [Morana 2007, Kambourova 2007]; p-nitrophenyl-alpha-L-arabinopyranoside + H2O -> p-nitrophenol + alpha-L-arabinopyranose (46% of activity with p-nitrophenyl-alpha-L-arabinofuranoside) [Morana 2007]; p-nitrophenyl-beta-D-xylopyranoside + H2O -> p-nitrophenol + beta-D-xylopyranose (14% of activity with p-nitrophenyl-alpha-L-arabinofuranoside) [Morana 2007]; hydrolysis of xylan at high temperature by co-action of the xylanase from Anoxybacillus flavithermus BC and the beta-xylosidase/alpha-arabinosidase from Sulfolobus solfataricus Oalpha [Kambourova 2007]; ginsenoside C-Mc + H2O -> ginsenoside C-K + alpha-L-arabinofuranose [Choi 2018]; ginsenoside Rc + H2O -> ginsenoside Rd + alpha-L-arabinofuranose [Choi 2018]
Specific activity in Saccharolobus solfataricus: 3.63 µmol/min/mg [Morana 2007]
Subunits in Saccharolobus solfataricus: tetramer (4 * 82000, SDS-PAGE) [Morana 2007]
Molecular weight in Saccharolobus solfataricus: 82000 Da (4 * 82000, SDS-PAGE) [Morana 2007]
pH optimum in Saccharolobus solfataricus: 6.5 [Morana 2007]
Temperature optimum in Saccharolobus solfataricus: 80 °C [Morana 2007]
Thermal stability in Saccharolobus solfataricus: 80 °C (24 h, stable) [Morana 2007]; 90 °C (half-life: 2 h) [Morana 2007]
Cloning in Saccharolobus solfataricus: expression in Escherichia coli [Morana 2007]
Substrates and products in Coprinopsis cinerea: the recombinant enzyme shows no activity with 4-nitrophenyl alpha-L-arabinofuranoside, 4-nitrophenyl alpha-L-arabinopyranoside and 4-nitrophenyl beta-D-xylopyranoside [Hashimoto 2011]; oat spelt arabinoxylan + H2O -> L-arabinose + ? [Hashimoto 2011]; wheat arabinoxylan + H2O -> L-arabinose + ? [Hashimoto 2011]
Metals and ions in Coprinopsis cinerea: Ca2+ (contains a calcium atom in the catalytic center) [Tonozuka 2017]
Activators (+) in Coprinopsis cinerea: the enzyme activity for wheat arabinoxylan is increased 1.47fold by the addition 100000 ng/ml of the carbohydrate esterase Est1 from Coprinus cinerea [Hashimoto 2011]
Post-translational modification in Coprinopsis cinerea: glycoprotein [Hashimoto 2011]
Subunits in Coprinopsis cinerea: x * 41400, mature protein, calculated from amino acid sequence [Hashimoto 2011]; x * 48300, estimated from SDS-PAGE [Hashimoto 2011]
Molecular weight in Coprinopsis cinerea: 41400 Da (x * 41400, mature protein, calculated from amino acid sequence) [Hashimoto 2011]; 48300 Da (x * 48300, estimated from SDS-PAGE) [Hashimoto 2011]
pH optimum in Coprinopsis cinerea: 7 [Hashimoto 2011]
Temperature optimum in Coprinopsis cinerea: 45 °C [Hashimoto 2011]
pI in Coprinopsis cinerea: 6.8 (mature protein, calculated from amino acid sequence) [Hashimoto 2011]
pH stability in Coprinopsis cinerea: 7-8.5 (the recombinant enzyme retains more than 80% relative activity after 1 h of incubation at pH 7.0-8.5 below 40°C) [Hashimoto 2011]
Thermal stability in Coprinopsis cinerea: 40 °C (the recombinant enzyme retains more than 80% relative activity after 1 h of incubation at pH 7.0-8.5 below 40°C) [Hashimoto 2011]
Crystal structure in Coprinopsis cinerea: hanging drop vapor diffusion method, using 0.1 M MES-NaOH (pH 6.5), 0.1 M NaBr, 3% (w/v) polyethylene glycol 20000, and 20 % (w/v) polyethylene glycol 3350 [Tonozuka 2017]
Cloning in Coprinopsis cinerea: expressed in Pichia pastoris cells [Hashimoto 2011]; expressed in Escherichia coli BL21(DE3) cells [Tonozuka 2017]
Purification in Coprinopsis cinerea: Ni-NTA agarose column chromatography [Hashimoto 2011, Tonozuka 2017]
Substrates and products in Alicyclobacillus sp.: 4-nitrophenyl alpha-L-arabinofuranoside + H2O -> 4-nitrophenol + L-arabinofuranose [Yang 2015]; debranched sugar beet arabinan + H2O -> L-arabinose + ? [Yang 2015]; the enzyme exhibits an exo-type mode of action on polyarabinosides by catalyzing the cleavage of alpha-1,2- and alpha-1,3-linked arabinofuranose side chains in sugar beet arabinan and water-soluble wheat arabinoxylan and alpha-1,5-linked arabinofuranosidic bonds in debranched sugar beet arabinan. The enzyme additionally releases xylobiose and xylotriose from wheat arabinoxylan and is active on xylooligosaccharides (xylohexaose 1.2/mM/min, xylopentaose 6.9/mM/min, and xylotetraose 19.7/mM/min), however a lower level of activity [Yang 2015]; sugar beet arabinan + H2O -> L-arabinose + ? [Yang 2015]; wheat arabinoxylan + H2O -> L-arabinose + ? [Yang 2015]
Inhibitors (-) in Alicyclobacillus sp.: Ag+ (5 mM, 9.6% residual activity) [Yang 2015]; Co2+ (5 mM, 25.4% residual activity) [Yang 2015]; K+ (5 mM, 48% residual activity; 5 mM, 58% residual activity) [Yang 2015]
KM in Alicyclobacillus sp.: 0.46 mM for 4-nitrophenyl alpha-L-arabinofuranoside (pH 6.0, 60°C) [Yang 2015]
kcat in Alicyclobacillus sp.: 23 s-1 for 4-nitrophenyl alpha-L-arabinofuranoside (pH 6.0, 60°C) [Yang 2015]
kcat/KM in Alicyclobacillus sp.: 50 mM-1 s-1 for 4-nitrophenyl alpha-L-arabinofuranoside (pH 6.0, 60°C) [Yang 2015]
Variants in Alicyclobacillus sp.: E175Q (inactive) [Yang 2015]; E194Q (inactive) [Yang 2015]
Subunits in Alicyclobacillus sp.: x * 57000, SDS-PAGE [Yang 2015]
Molecular weight in Alicyclobacillus sp.: 57000 Da (x * 57000, SDS-PAGE) [Yang 2015]
pH optimum in Alicyclobacillus sp.: 6 [Yang 2015]
Temperature optimum in Alicyclobacillus sp.: 60 °C [Yang 2015]
pH stability in Alicyclobacillus sp.: 4-11 (65°C, stable for 12 h) [Yang 2015]
Thermal stability in Alicyclobacillus sp.: 65 °C (pH 4-11, stable for 12 h) [Yang 2015]
Cloning in Alicyclobacillus sp.: expression in Escherichia coli [Yang 2015]
Application in Alicyclobacillus sp.: degradation (Abf51A shows greater synergistic effect in combination with xylanase (2.92fold) on wheat arabinoxylan degradation than other reported enzymes, the amounts of arabinose, xylose, and xylobiose are all increased in comparison to that by the enzymes acting individually) [Yang 2015]
Natural substrates and products in Caldicellulosiruptor sp. F32: sugar beet arabinan + H2O -> ? (strong hydrolytic activity) [Saleh 2017]
Substrates and products in Caldicellulosiruptor sp. F32: 4-nitrophenyl alpha-L-arabinofuranoside + H2O -> 4-nitrophenol + alpha-L-arabinofuranose [Saleh 2017]
Metals and ions in Caldicellulosiruptor sp. F32: Ca2+ (106% activity at 5 mM) [Saleh 2017]; Mn2+ (117% activity at 5 mM) [Saleh 2017]
Inhibitors (-) in Caldicellulosiruptor sp. F32: Co2+ (39% residual activity at 5 mM) [Saleh 2017]; Cu2+ (0.8% residual activity at 1 mM) [Saleh 2017]; EDTA (the enzyme retains 24% activity in the presence of 5 mM EDTA) [Saleh 2017]; Fe2+ (16% residual activity at 1 mM) [Saleh 2017]; K+ (14% residual activity at 1 mM) [Saleh 2017]; Mg2+ (76% residual activity at 5 mM) [Saleh 2017]; Ni2+ (82% residual activity at 1 mM) [Saleh 2017]; SDS (the enzyme is inactive in the presence of 5 mM SDS) [Saleh 2017]
KM in Caldicellulosiruptor sp. F32: 0.6 mM for 4-nitrophenyl alpha-L-arabinofuranoside (at pH 6.0 and 80°C) [Saleh 2017]
kcat in Caldicellulosiruptor sp. F32: 3900 s-1 for 4-nitrophenyl alpha-L-arabinofuranoside (at pH 6.0 and 80°C) [Saleh 2017]
kcat/KM in Caldicellulosiruptor sp. F32: 6500 mM-1 s-1 for 4-nitrophenyl alpha-L-arabinofuranoside (at pH 6.0 and 80°C) [Saleh 2017]
Localisation in Caldicellulosiruptor sp. F32: cytosol [Saleh 2017]
pH optimum in Caldicellulosiruptor sp. F32: 6 [Saleh 2017]
Temperature optimum in Caldicellulosiruptor sp. F32: 80 °C [Saleh 2017]
Thermal stability in Caldicellulosiruptor sp. F32: 70-75 °C (the half-lives of the enzyme at 70°C and 75°C are 100 h and 90 h, respectively) [Saleh 2017]
Cloning in Caldicellulosiruptor sp. F32: expressed in Escherichia coli BL21(DE3) cells [Saleh 2017]

Enzyme: EC 3.2.1.55: non-reducing end alpha-L-arabinofuranosidase.
Protein in Streptomyces sp. PC22: studied in [Raweesri 2008]
Names used in Streptomyces sp. PC22: AFase [Raweesri 2008]; alpha-L-arabinofuranosidase [Raweesri 2008]
Protein in Clostridium acetobutylicum: ATCC 824 [Lee 1987, Hespell 1992, Schyns 1994, Kaneko 1994, Gilead 1995, Yanai 2000]; studied in [Manin 1994]
Protein in Penicillium sp.: studied in [Rahman 2003a, Lee 2011b]
Names used in Penicillium sp.: alpha-L-arabinofuranosidase [Rahman 2003a, Lee 2011b]; AFase [Lee 2011b]; ARF [Lee 2011b]
Protein in Thermomicrobia bacterium: studied in [Birgisson 2004]
Names used in Thermomicrobia bacterium: alpha-L-arabinofuranosidase [Birgisson 2004]; AraF [Birgisson 2004]
Protein in Humicola insolens: studied in [Sörensen 2006, Sorensen 2007]
Names used in Humicola insolens: alpha-AraF [Sörensen 2006]; GH43 alpha-L-arabinofuranosidase [Sörensen 2006]; GH51 alpha-L-arabinofuranosidase [Sörensen 2006]; Abf II [Sorensen 2007]; alpha-L-arabinofuranosidase II [Sorensen 2007]
Protein in Paenibacillus woosongensis: xylC (E7DXB6) [Kim 2010]
Names used in Paenibacillus woosongensis: beta-xylosidase/alpha-arabinofuranosidase (bifunctional enzyme) [Kim 2010]; XylC (bifunctional enzyme) [Kim 2010]
Protein in Rhodotorula flava: yeast, strain IFO 0407, also called Cryptococcus flavus, Torula flava, Chromotorula flava [Uesaka 1978]; studied in [Kaji 1981, Komae 1982, Kaneko 1994, Yanai 2000]
Names used in Rhodotorula flava: acid arabinosidase [Uesaka 1978]
Protein in Saccharolobus solfataricus: studied in [Morana 2007, Kambourova 2007]; lacS (P22498) [Choi 2018]
Names used in Saccharolobus solfataricus: beta-D-xylosidase/alpha-L-arabinosidase [Morana 2007]; beta-xylosidase/alpha-arabinosidase [Kambourova 2007]; L213A variant beta-glycosidase [Choi 2018]
Protein in Coprinopsis cinerea: studied in [Hashimoto 2011, Tonozuka 2017]
Names used in Coprinopsis cinerea: alpha-L-arabinofuranosidase [Hashimoto 2011, Tonozuka 2017]; CcAbf62A (a glycoside hydrolase family 62 alpha-L-arabinofuranosidase) [Hashimoto 2011]; Abf62A [Tonozuka 2017]
Protein in Alicyclobacillus sp.: A0A0P0ISK8 [Yang 2015]
Names used in Alicyclobacillus sp.: Abf51A [Yang 2015]
Protein in Caldicellulosiruptor sp. F32: studied in [Saleh 2017]
Names used in Caldicellulosiruptor sp. F32: AbF51 [Saleh 2017]; alpha-L-arabinofuranosidase [Saleh 2017]

References:
[Uesaka 1978] Uesaka, E.; Sato, M.; Raiju, M.; Kaji, A. alpha-L-Arabinofuranosidase from Rhodotorula flava (1978), J. Bacteriol., 133, 1073-1077.
[Kaji 1981] Kaji, A.; Sato, M.; Tsutsui, Y. An alpha-L-arabinofuranosidase produced by wild-type Streptomyces sp. No. 17-1 (1981), Agric. Biol. Chem., 45, 925-931.
[Komae 1982] Komae, K.; Kaji, A.; Sato, M. An alpha-L-arabinofuranosidase from Streptomyces purpurascens IFO 3389 (1982), Agric. Biol. Chem., 46, 1899-1905.
[Lee 1987] Lee, S.F.; Forsberg, C.W. Purification and characterization of an alpha-L-arabinofuranosidase from Clostridium acetobutylicum ATCC 824 (1987), Can. J. Microbiol., 33, 1011-1016.
[Hespell 1992] Hespell, R.B.; O'Bryan, P. Purification and characterization of an alpha-L-arabinofuranosidase from Butyrivibrio fibrisolvens GS113 (1992), Appl. Environ. Microbiol., 58, 1082-1088.
[Manin 1994] Manin, C.; Shareek, F.; Morosoli, R.; Klueppel, D. Purification and characterization of an alpha-L-arabinofuranosidase from Streptomyces lividans 66 and DNA sequence of the gene (abfA) (1994), Biochem. J., 302, 443-449.
[Schyns 1994] Schyns, P.J.Y.M.J.; de Frankrijker, J.; Zehnder, A.J.B.; Stams, A.J.M. Production, purification and characterization of an alpha-L-arabinofuranosidase from Bacteroides xylanolyticus X5-1 (1994), Appl. Microbiol. Biotechnol., 42, 548-554.
[Kaneko 1994] Kaneko, S.; Sano, M.; Kusakabe, I. Purification and some properties of alpha-L-arabinofuranosidase from Bacillus subtilis 3-6 (1994), Appl. Environ. Microbiol., 60, 3425-3428.
[Gilead 1995] Gilead, S.; Shoham, Y. Purification and characterization of alpha-L-arabinofuranosidase from Bacillus stearothermophilus T-6 (1995), Appl. Environ. Microbiol., 61, 170-174.
[Yanai 2000] Yanai, T.; Sato, M. Purification and characterization of a novel alpha-L-arabinofuranosidase from Pichia capsulata X91 (2000), Biosci. Biotechnol. Biochem., 64, 1181-1188.
[Rahman 2003a] Rahman, A.K.M.S.; Sugitani, N.; Hatsu, M.; Takamizawa, K. A role of xylanase, alpha-L-arabinofuranosidase, and xylosidase in xylan degradation (2003), Can. J. Microbiol., 49, 58-64.
[Birgisson 2004] Birgisson, H.; Fridjonsson, O.; Bahrani-Mougeot, F.K.; Hreggvidsson, G.O.; Kristjansson, J.K.; Mattiasson, B. A new thermostable alpha-L-arabinofuranosidase from a novel thermophilic bacterium (2004), Biotechnol. Lett., 26, 1347-1351.
[Sörensen 2006] Sörensen, H.R.; Jörgensen, C.T.; Hansen, C.H.; Jörgensen, C.I.; Pedersen, S.; Meyer, A.S. A novel GH43 alpha-L-arabinofuranosidase from Humicola insolens: mode of action and synergy with GH51 alpha-L-arabinofuranosidases on wheat arabinoxylan (2006), Appl. Microbiol. Biotechnol., 73, 850-861.
[Sorensen 2007] Sorensen, H.R.; Pedersen, S.; Jorgensen, C.T.; Meyer, A.S. Enzymatic hydrolysis of wheat arabinoxylan by a recombinant "minimal" enzyme cocktail containing beta-xylosidase and novel endo-1,4-beta-xylanase and alpha-L-arabinofuranosidase activities (2007), Biotechnol. Prog., 23, 100-107.
[Morana 2007] Morana, A.; Paris, O.; Maurelli, L.; Rossi, M.; Cannio, R. Gene cloning and expression in Escherichia coli of a bi-functional beta-D-xylosidase/alpha-L-arabinosidase from Sulfolobus solfataricus involved in xylan degradation (2007), Extremophiles, 11, 123-132.
[Kambourova 2007] Kambourova, M.; Mandeva, R.; Fiume, I.; Maurelli, L.; Rossi, M.; Morana, A. Hydrolysis of xylan at high temperature by co-action of the xylanase from Anoxybacillus flavithermus BC and the beta-xylosidase/alpha-arabinosidase from Sulfolobus solfataricus Oalpha (2007), J. Appl. Microbiol., 102, 1586-1593.
[Raweesri 2008] Raweesri, P.; Riangrungrojana, P.; Pinphanichakarn, P. alpha-L-Arabinofuranosidase from Streptomyces sp. PC22: purification, characterization and its synergistic action with xylanolytic enzymes in the degradation of xylan and agricultural residues (2008), Biores. Technol., 99, 8981-8986.
[Hashimoto 2011] Hashimoto, K.; Yoshida, M.; Hasumi, K. Isolation and characterization of CcAbf62A, a GH62 alpha-L-arabinofuranosidase, from the basidiomycete Coprinopsis cinerea (2011), Biosci. Biotechnol. Biochem., 75, 342-345.
[Kim 2010] Kim, Y.A.; Yoon, K.H. Characterization of a Paenibacillus woosongensis beta-xylosidase/alpha-arabinofuranosidase produced by recombinant Escherichia coli (2010), J. Microbiol. Biotechnol., 20, 1711-1716.
[Lee 2011b] Lee, D.S.; Wi, S.G.; Lee, Y.G.; Cho, E.J.; Chung, B.Y.; Bae, H.J. Characterization of a new alpha-L-arabinofuranosidase from Penicillium sp. LYG 0704, and their application in lignocelluloses degradation (2011), Mol. Biotechnol., 49, 229-239.
[Yang 2015] Yang, W.; Bai, Y.; Yang, P.; Luo, H.; Huang, H.; Meng, K.; Shi, P.; Wang, Y.; Yao, B. A novel bifunctional GH51 exo-alpha-L-arabinofuranosidase/endo-xylanase from Alicyclobacillus sp. A4 with significant biomass-degrading capacity (2015), Biotechnol. Biofuels, 8, 197.
[Tonozuka 2017] Tonozuka, T.; Tanaka, Y.; Okuyama, S.; Miyazaki, T.; Nishikawa, A.; Yoshida, M. Structure of the catalytic domain of alpha-L-arabinofuranosidase from Coprinopsis cinerea, CcAbf62A, provides insights into structure-function relationships in glycoside hydrolase family 62 (2017), Appl. Biochem. Biotechnol., 181, 511-525 .
[Saleh 2017] Saleh, M.A.; Han, W.J.; Lu, M.; Wang, B.; Li, H.; Kelly, R.M.; Li, F.L. Two Distinct alpha-L-arabinofuranosidases in Caldicellulosiruptor species drive degradation of arabinose-based polysaccharides (2017), Appl. Environ. Microbiol., 83, e00574-17 .
[Choi 2018] Choi, J.H.; Shin, K.C.; Oh, D.K. An L213A variant of beta-glycosidase from Sulfolobus solfataricus with increased alpha-L-arabinofuranosidase activity converts ginsenoside Rc to compound K (2018), PLoS ONE, 13, e0191018 .